Caveolin 1 is required for axonal outgrowth of motor neurons in Xenopus
Organism: Xenopus laevis
Type: Gene Ontology causal activity model

Steps, upstream to downstream:
1. activity of cav1.L [PMID 33020520]
   occurs in: caveola [PMID 33020520]
   is causally upstream of or within step 7 (actin filament organization) [PMID 33020520]; step 5 (neuron development) [PMID 33020520]; step 4 (rac1.L activity) [PMID 33020520]; step 3 (cdc42.L activity) [PMID 33020520]; step 2 (rhoa.L activity) [PMID 33020520]; swimming behavior [PMID 33020520]
   is causally upstream of or within, negative effect (-) step 6 (lamellipodium assembly) [PMID 33020520]

2. activity of rhoa.L [PMID 33020520]
   is causally upstream of or within, negative effect (-) step 5 (neuron development) [PMID 33020520]

3. activity of cdc42.L [PMID 33020520]
   is causally upstream of or within, positive effect (+) step 5 (neuron development) [PMID 33020520]

4. activity of rac1.L [PMID 33020520]
   is causally upstream of or within, negative effect (-) step 5 (neuron development) [PMID 33020520]

5. neuron development
   occurs in: motor neuron [PMID 33020520]
   is causally upstream of or within swimming behavior [PMID 33020520]

6. lamellipodium assembly
   occurs in: motor neuron [PMID 33020520]

7. actin filament organization
   part of: sarcomere organization [PMID 33020520]

Gene products: cav1.L, cdc42.L, rac1.L, rhoa.L